A biosynthetic gene cluster
Organism: Penicillium crustosum PRB-2 (NCBI taxon 36652)
Biosynthetic class: NRPS, Type I; PKS, Type II highly reducing (ketide length 8)
Locus: MK360919. Evidence linking the locus to the compound: Knock-out studies [doi:10.1021/acs.orglett.9b04002]
Locus: MK360919. Evidence linking the locus to the compound: Heterologous expression [doi:10.1021/acs.orglett.9b04002]
Annotation: completeness complete, quality high, entry pending.

Genes, in cluster order
- QBK15049.1: PKS-NRPS hybrid TraA. predicted role: biosynthetic; domain order PKS_KS(Iterative-KS) - PKS_AT - PKS_DH - cMT - PKS_KR - PKS_PP - Condensation_LCL - AMP-binding - PCP - TD
- QBK15050.1: cytochrome P450 TraB. predicted role: biosynthetic, additional; domains p450
- QBK15051.1: hypothetical protein TraC
- QBK15052.1: NAD(P)H dehydrogenase TraD
- QBK15053.1: hypothetical protein TraE
- QBK15054.1: major facilitator TraF. predicted role: transport
- QBK15055.1: enoyl reductase TraG. predicted role: biosynthetic, additional; domain order PKS_ER
- QBK15056.1: FeII/2-oxoglutarate-dependent oxygenase TraH. predicted role: biosynthetic, additional; domains 2OG-FeII_Oxy

References: doi:10.1021/acs.orglett.9b04002

This cluster makes Terrestric acid (MIBiG BGC0003028).

Compounds
- Terrestric acid: C11H14O4, 210.0892 Da; class Lactone, Furan; SMILES CC[C@H]1CC/C(=C2/C(=O)O[C@H](C)C2=O)O1; structure evidence: NMR [doi:10.1021/acs.orglett.9b04002]; Mass spectrometry [doi:10.1021/acs.orglett.9b04002]; database ids npatlas:NPA017711, pubchem:3035039